GA2, Ent-kaur-16-ene synthase (Arabidopsis thaliana)
====================================================

Lipid-related gene in the LIPID MAPS Proteome Database (LMP010175). Gene ID 844284. UniProt Q9SAK2.

Synonyms: ARABIDOPSIS THALIANA ENT-KAURENE SYNTHASE; ARABIDOPSIS THALIANA ENT-KAURENE SYNTHASE 1; ATKS; ATKS1; ENT-KAURENE SYNTHASE; ENT-KAURENE SYNTHASE 1; GA REQUIRING 2; GA2; KS; KS1; T8K14.12; T8K14_12
Alternate names: Ent-kaur-16-ene synthase
EC Number: 4.2.3.19
Summary: Encodes for a protein with ent-kaurene synthase B activity which catalyzes the second step in the cyclization of GGPP to ent-kaurene in the gibberellins biosynthetic pathway.
Domains: Isoprenoid synthase domain; Terpene synthase, N-terminal domain; Terpene synthase, metal-binding domain; Terpenoid cyclases/protein prenyltransferase alpha-alpha toroid